Compound: Cinnamtannin A1
KEGG compound C17624
Also called: Proanthocyanidin C1; Procyanidin C1

## Properties
- Formula: C45H38O18
- Exact mass: 866.2058
- Mol weight: 866.77

## Classification
- Lipids > PK  Polyketides > PK12 Flavonoids > PK1203 Proanthocyanidins

## Cross-references
- PubChem: 96023968
- ChEBI: 75643
- KNApSAcK: C00009098
- NIKKAJI: J257.848D
